# GPRC6
Class: G protein-coupled receptor
Family: Class C Orphans
Genes: human GPRC6A; mouse Gprc6a; rat Gprc6a

Ligands:
1. Endogenous: L-alanine (agonist, full agonist; pEC50 3.8; human; PMID 15576628)
2. Endogenous: L-arginine (agonist, full agonist; pEC50 4.4; human; PMID 15576628)
3. Endogenous: L-citrulline (agonist, full agonist; pEC50 3.6; human; PMID 15576628)
4. Endogenous: L-glutamine (agonist, full agonist; pEC50 3.2; human; PMID 15576628)
5. Endogenous: L-lysine (agonist, full agonist; pEC50 3.8; human; PMID 15576628)
6. Endogenous: L-ornithine (agonist, full agonist; pEC50 4.0; human; PMID 15576628)
7. Endogenous: L-serine (agonist, full agonist; pEC50 3.2; human; PMID 15576628)
8. Endogenous: glycine (agonist, full agonist; pEC50 3.6; human; PMID 15576628)
9. NPS 2143 (allosteric modulator, negative; pIC50 5.0; mouse; PMID 19836834)
10. calindol (allosteric modulator, negative; pIC50 5.0; mouse; PMID 19836834)